linoleate metabolites biosynthesis

Organism: Arabidopsis thaliana
Source: AraCyc PMN 17

Reactions in order:
1. a [glycerolipid]-linoleate + H2O => linoleate + a glycerolipid + H+ (EC 3.1.1.4; RXN-23519)
   no enzyme is linked to this step in the database
2. linoleate + dioxygen => (9S)-HPODE (EC 1.13.11.58; RXN-8495)
   enzyme: linoleate 9S-lipoxygenase, encoded by LOX1 (AT1G55020); evidence: PMID 18949503, 17369372, 7567995. Note: The Arabidopsis genome has six predicted lipoxygenases. In vitro enzyme assay indicated that AtLOX-1 and AtLOX-5 are 9S-lipoxygenases which oxygenated both linoleate and linolenate with similar activities, whereas AtLOX-2, AtLOX-3, AtLOX-4 and AtLOX-6 are 13S-lipoxygenases with preferred activities towards linolenate [PMID 18949503]. Gene expression analysis suggested a role in lateral root development for AtLOX-1 and ATLOX-5 [PMID 17369372]. The absence of wound-induced jasmonic acid accumulation in LOX2 antisense plants indicated LOX2 is required for jasmonic acid synthesis [PMID 7567995].
   enzyme: linoleate 9S-lipoxygenase, encoded by LOX5 (AT3G22400); located in chloroplast; evidence: PMID 18949503, 17369372, 7567995. Note: The Arabidopsis genome has six predicted lipoxygenases. In vitro enzyme assay indicated that AtLOX-1 and AtLOX-5 are 9S-lipoxygenases which oxygenated both linoleate and linolenate with similar activities, whereas AtLOX-2, AtLOX-3, AtLOX-4 and AtLOX-6 are 13S-lipoxygenases with preferred activities towards linolenate [PMID 18949503]. Gene expression analysis suggested a role in lateral root development for AtLOX-1 and ATLOX-5 [PMID 17369372]. The absence of wound-induced jasmonic acid accumulation in LOX2 antisense plants indicated LOX2 is required for jasmonic acid synthesis [PMID 7567995].
3. (9S)-HPODE + glutathione => 9(S)-HODE + glutathione disulfide + H2O (EC 1.11.1.12; RXN-23463)
   no enzyme is linked to this step in the database
4. 9(S)-HODE + an oxidized electron acceptor => 9-oxo-ODE + a reduced electron acceptor (RXN-23464)
   no enzyme is linked to this step in the database
5. linoleate + dioxygen => (13S)-HPODE (EC 1.13.11.12; LIPOXYGENASE-RXN)
   enzyme: lonoleate 13S-lipoxygenase, encoded by LOX4 (AT1G72520); evidence: PMID 18949503, 17369372, 7567995. Note: The Arabidopsis genome has six predicted lipoxygenases. In vitro enzyme assay indicated that AtLOX-1 and AtLOX-5 are 9S-lipoxygenases which oxygenated both linoleate and linolenate with similar activities, whereas AtLOX-2, AtLOX-3, AtLOX-4 and AtLOX-6 are 13S-lipoxygenases with preferred activities towards linolenate [PMID 18949503]. Gene expression analysis suggested a role in lateral root development for AtLOX-1 and ATLOX-5 [PMID 17369372]. The absence of wound-induced jasmonic acid accumulation in LOX2 antisense plants indicated LOX2 is required for jasmonic acid synthesis [PMID 7567995].
   enzyme: linoleate 13S-lipoxygenase, encoded by LOX2 (AT3G45140), LOX6 (AT1G67560); located in chloroplast; evidence: PMID 18949503, 17369372, 7567995. Note: The Arabidopsis genome has six predicted lipoxygenases. In vitro enzyme assay indicated that AtLOX-1 and AtLOX-5 are 9S-lipoxygenases which oxygenated both linoleate and linolenate with similar activities, whereas AtLOX-2, AtLOX-3, AtLOX-4 and AtLOX-6 are 13S-lipoxygenases with preferred activities towards linolenate [PMID 18949503]. Gene expression analysis suggested a role in lateral root development for AtLOX-1 and ATLOX-5 [PMID 17369372]. The absence of wound-induced jasmonic acid accumulation in LOX2 antisense plants indicated LOX2 is required for jasmonic acid synthesis [PMID 7567995].
   enzyme: linoleate 13S-lipoxygenase, encoded by LOX3 (AT1G17420); evidence: PMID 18949503, 17369372, 7567995. Note: The Arabidopsis genome has six predicted lipoxygenases. In vitro enzyme assay indicated that AtLOX-1 and AtLOX-5 are 9S-lipoxygenases which oxygenated both linoleate and linolenate with similar activities, whereas AtLOX-2, AtLOX-3, AtLOX-4 and AtLOX-6 are 13S-lipoxygenases with preferred activities towards linolenate [PMID 18949503]. Gene expression analysis suggested a role in lateral root development for AtLOX-1 and ATLOX-5 [PMID 17369372]. The absence of wound-induced jasmonic acid accumulation in LOX2 antisense plants indicated LOX2 is required for jasmonic acid synthesis [PMID 7567995].
   follows step 1
6. (13S)-HPODE + glutathione => 13(S)-HODE + glutathione disulfide + H2O (EC 1.11.1.12; RXN-23460)
   no enzyme is linked to this step in the database
7. 13(S)-HODE + an oxidized electron acceptor => 13-oxo-9Z,11E-ODE + a reduced electron acceptor (RXN-23461)
   no enzyme is linked to this step in the database
8. (9S)-HPODE + H2O => 9(S),10(S),13(S)-TriHOME (RXN-23465)
   no enzyme is linked to this step in the database
   follows step 2
9. (13S)-HPODE + H2O => 9,12,13-TriHOME (RXN-23462)
   no enzyme is linked to this step in the database
   follows step 5
10. linoleate + a reduced [NADPH-hemoprotein reductase] + dioxygen => vernolate + an oxidized [NADPH-hemoprotein reductase] + H2O (EC 1.14.14; RXN-22222)
   no enzyme is linked to this step in the database
   follows step 1
11. vernolate + H2O => 12,13-DiHOME (EC 3.3.2.10; RXN-12134)
   enzyme: epoxide hydrolase, encoded by AT5G04660; evidence: PMID 19120447. Note: An epoxide hydrolase activity was detected in microsomes isolated from Arabidopsis seedlings. The activity was also found in the cytosol fraction. The epoxide hydrolase was able to convert epoxides generated by CYP77A4 to their corresponding diols [PMID 19120447]. The catalytic activity of CYP77A4 was demonstrated by incubating radiolabeled free fatty acids with microsomes from yeast expressing CYP77A4. CYP77A4 catalyzed epoxidation of oleate, linoleate and linolenate, but not saturated stearate. In addition, CYP77A4 also had fatty acid in-chain hydroxylase activity towards laureate and oleate. The enzyme activities were NADPH-dependent [PMID 19120447]. It is noteworthy that CYP77A4 differs from CYP726A1, an enzyme identified in E. lagaseae. CYP726A1 was able to epoxidize linoleate incorporated into phosphatidylcholine, whereas CYP77A4 metabolizes free fatty acids.
12. linoleate + a reduced [NADPH-hemoprotein reductase] + dioxygen => (12Z)-9,10-epoxyocta-dec-12-enoate + an oxidized [NADPH-hemoprotein reductase] + H2O (EC 1.14.14; RXN-22221)
   no enzyme is linked to this step in the database
   follows step 1
13. (12Z)-9,10-epoxyocta-dec-12-enoate + H2O => 9,10-DiHOME (EC 3.3.2.10; RXN-22220)
   no enzyme is linked to this step in the database
14. linoleate => trans-EKODE-(E)-Ib (RXN-23466)
   no enzyme is linked to this step in the database
   follows step 1

Genes (7): LOX1, LOX5, LOX4, LOX2, LOX6, LOX3, CYP77A4

Identifier: PWY-8395
Pathway class: Icosanoid Metabolism
Linked pathways: a [glycerolipid]-linoleate -> linoleate biosynthesis I (plants)
References: PMID 25486530

Summary:
Supporting evidence for this pathway in Arabidopsis thaliana col: This pathway is on the list of Accept-If-Predicted Pathways (AIPP) generated for the COMET project, which includes pathways that are present widely throughout the plant kingdom. The AIPP list contains pathways that are automatically accepted if they are predicted for any plant species database. However, AIPP pathways are not automatically imported into databases if they are not predicted by the Pathologic program. Summary from MetaCyc: Polyunsaturated fatty acids (PUFA) can be oxygenated either enzymatically or in free radical-mediated reactions into hundreds of oxygenated species including regio- and stereo-isomers of mono- and poly-hydroxy-, hydroperoxy-, epoxy- and oxo-fatty acids, prostanoids, isoprostanes, and leukotrienes, which act as mediators of cellular processes. The best-studied classes of these oxygenated mediators are the icosanoids (sometimes spelled eicosanoids), whose name is derived from the ancient Greek word eikosi, which means twenty, to signify the 20 carbons in these compounds. The icosanoids are derived from the 20-carbon PUFAs arachidonate (AA; 20:4n-6), icosapentaenoate (EPA; 20:5n-3) and di-homo-γ-linolenate (DGLA; 20:3n-6). Additional fatty acids are also oxygenated to yield bioactive products, including the the 18-carbon PUFAs linoleate (LA; 18:2n-6) and α-linolenate (ALA; 18:3n-3) and the 22-carbon PUFAs docosapentaenoate (DPA; 22:5n-3) and docosahexaenoate (DHA; 22:6n-3). Strictly speaking, the derivatives of such acids should be named octadecanoids (for C18 compounds) and docosanoids (for 22 carbon compounds), though these compounds are often included in the icosanoids, making the definition broader than initially intended. In mammals icosanoids and related mediators mediate a wide array of critical biological processes such as ovulation, initiation of labor, bone metabolism, nerve growth and development, wound healing, kidney function, blood-vessel tone, blood coagulation, immune responses, and inflammation. Despite the great importance of these compounds, mammals are not able to form a double bond at either the n-3 or n-6 position of a fatty acyl chain and must rely entirely on dietary intake for PUFAs [PMID 25486530]. Three main enzyme families act on PUFAs. The first one is EC 1.14.99.1 (the COX-1 and COX-2 enzymes), which possess dual cyclooxygenase and peroxidase activities and catalyze the oxidative cyclization of PUFAs to prostaglandin H1, prostaglandin H2, or prostaglandin H3 (depending on the starting PUFA), which are subsequently converted to a variety of prostanoids and thromboxanes by cell-specific terminal synthases and isomerases. The second family is the lipoxygenases (LOX), which catalyze the stereoselective insertion of molecular oxygen into PUFA with the formation of hydroperoxy fatty acids that are subsequently reduced to the corresponding hydroxy-fatty acids. The lipoxygenases are divided into three main form depneding on the carbon at which they oxygenate arachidonate: EC 1.13.11.34, EC 1.13.11.31, and EC 1.13.11.33. The third family is cytochrome P450 monooxygenases that catalyzes the hydroxylation and/or epoxygenation of PUFAs. In addition to producing LOX-like monohydroxy fatty acids, CYP can add a hydroxyl moiety to the ω-carbons of PUFA to form a unique class of omega-hydroxylated fatty acids (e.g. 20-hydroxyarachidonate). The epoxides that are formed by these enzymes can be hydrolyzed to the corresponding dihydroxyfatty acids by EC 3.3.2.10 (sEH).
